Left side:
- diacetylchitobiose-6'-phosphate [diacetylchitobiose-6'-phosphate(2−)]: CHEBI:64883; formula C16H27N2O14P, charge -2; SMILES CC(=O)N[C@H]1[C@H](O[C@H]2[C@H](O)[C@@H](NC(C)=O)C(O)O[C@@H]2CO)O[C@H](COP(=O)([O-])[O-])[C@@H](O)[C@@H]1O
- H2O [water]: CHEBI:15377; formula H2O, charge 0; SMILES O
Right side:
- N'-monoacetylchitobiose-6'-phosphate [N'-monoacetylchitobiose-6'-phosphate(1−)]: CHEBI:71315; formula C14H26N2O13P, charge -1; SMILES CC(=O)N[C@H]1[C@H](O[C@H]2[C@H](O)[C@@H]([NH3+])C(O)O[C@@H]2CO)O[C@H](COP(=O)([O-])[O-])[C@@H](O)[C@@H]1O
- acetate: CHEBI:30089; formula C2H3O2, charge -1; SMILES CC(=O)[O-]
Reaction SMILES (left to right): CC(=O)N[C@H]1[C@H](O[C@H]2[C@H](O)[C@@H](NC(C)=O)C(O)O[C@@H]2CO)O[C@H](COP(=O)([O-])[O-])[C@@H](O)[C@@H]1O.[H]O[H]>>CC(=O)N[C@H]1[C@H](O[C@H]2[C@H](O)[C@@H]([NH3+])C(O)O[C@@H]2CO)O[C@H](COP(=O)([O-])[O-])[C@@H](O)[C@@H]1O.CC(=O)[O-]
Status: approved, chemically balanced.

Enzymes curated in Swiss-Prot (55 proteins, 55 organisms):
- Escherichia coli (strain K12): chbG, Chitooligosaccharide deacetylase ChbG (P37794; experimental; PMID:22797760)
- Citrobacter koseri (strain ATCC BAA-895 / CDC 4225-83 / SGSC4696): chbG, Chitooligosaccharide deacetylase (A8AHC4; by sequence model)
- Enterobacter sp. (strain 638): chbG, Chitooligosaccharide deacetylase (A4W9L0; by sequence model)
- Escherichia coli (strain 55989 / EAEC): chbG, Chitooligosaccharide deacetylase (B7L6K7; by sequence model)
- Escherichia coli (strain ATCC 8739 / DSM 1576 / NBRC 3972 / NCIMB 8545 / WDCM 00012 / Crooks): chbG, Chitooligosaccharide deacetylase (B1IPJ7; by sequence model)
- Escherichia coli (strain K12 / DH10B): chbG, Chitooligosaccharide deacetylase (B1XGJ4; by sequence model)
- Escherichia coli (strain K12 / MC4100 / BW2952): chbG, Chitooligosaccharide deacetylase (C4ZZ89; by sequence model)
- Escherichia coli (strain SE11): chbG, Chitooligosaccharide deacetylase (B6IBF3; by sequence model)
- Escherichia coli (strain SMS-3-5 / SECEC): chbG, Chitooligosaccharide deacetylase (B1LDZ8; by sequence model)
- Escherichia coli (strain UTI89 / UPEC): chbG, Chitooligosaccharide deacetylase (Q1RB62; by sequence model)
- Escherichia coli O127:H6 (strain E2348/69 / EPEC): chbG, Chitooligosaccharide deacetylase (B7USB4; by sequence model)
- Escherichia coli O139:H28 (strain E24377A / ETEC): chbG, Chitooligosaccharide deacetylase (A7ZMK0; by sequence model)
- Escherichia coli O157:H7: chbG, Chitooligosaccharide deacetylase (Q8XE10; by sequence model)
- Escherichia coli O157:H7 (strain EC4115 / EHEC): chbG, Chitooligosaccharide deacetylase (B5YQ20; by sequence model)
- Escherichia coli O17:K52:H18 (strain UMN026 / ExPEC): chbG, Chitooligosaccharide deacetylase (B7N569; by sequence model)
- Escherichia coli O1:K1 / APEC: chbG, Chitooligosaccharide deacetylase (A1ABR4; by sequence model)
- Escherichia coli O45:K1 (strain S88 / ExPEC): chbG, Chitooligosaccharide deacetylase (B7MAU4; by sequence model)
- Escherichia coli O6:H1 (strain CFT073 / ATCC 700928 / UPEC): chbG, Chitooligosaccharide deacetylase (Q8FH10; by sequence model)
- Escherichia coli O6:K15:H31 (strain 536 / UPEC): chbG, Chitooligosaccharide deacetylase (Q0TH97; by sequence model)
- Escherichia coli O7:K1 (strain IAI39 / ExPEC): chbG, Chitooligosaccharide deacetylase (B7NT44; by sequence model)
- Escherichia coli O8 (strain IAI1): chbG, Chitooligosaccharide deacetylase (B7M1E5; by sequence model)
- Escherichia coli O81 (strain ED1a): chbG, Chitooligosaccharide deacetylase (B7MVL2; by sequence model)
- Escherichia coli O9:H4 (strain HS): chbG, Chitooligosaccharide deacetylase (A8A0S5; by sequence model)
- Escherichia fergusonii (strain ATCC 35469 / DSM 13698 / CCUG 18766 / IAM 14443 / JCM 21226 / LMG 7866 / NBRC 102419 / NCTC 12128 / CDC 0568-73): chbG, Chitooligosaccharide deacetylase (B7LQ59; by sequence model)
- Klebsiella pneumoniae subsp. pneumoniae (strain ATCC 700721 / MGH 78578): chbG, Chitooligosaccharide deacetylase (A6T7U7; by sequence model)
- Klebsiella variicola (strain 342) (Klebsiella pneumoniae): chbG, Chitooligosaccharide deacetylase (B5XT26; by sequence model)
- Proteus mirabilis (strain HI4320): chbG, Chitooligosaccharide deacetylase (B4EZQ3; by sequence model)
- Salmonella agona (strain SL483): chbG, Chitooligosaccharide deacetylase (B5F7H6; by sequence model)
- Salmonella choleraesuis (strain SC-B67): chbG, Chitooligosaccharide deacetylase (Q57PW7; by sequence model)
- Salmonella dublin (strain CT_02021853): chbG, Chitooligosaccharide deacetylase (B5FJC2; by sequence model)
- Salmonella enteritidis PT4 (strain P125109): chbG, Chitooligosaccharide deacetylase (B5QWH6; by sequence model)
- Salmonella gallinarum (strain 287/91 / NCTC 13346): chbG, Chitooligosaccharide deacetylase (B5RAY7; by sequence model)
- Salmonella heidelberg (strain SL476): chbG, Chitooligosaccharide deacetylase (B4TGF6; by sequence model)
- Salmonella newport (strain SL254): chbG, Chitooligosaccharide deacetylase (B4T4L5; by sequence model)
- Salmonella paratyphi A (strain AKU_12601): chbG, Chitooligosaccharide deacetylase (B5BA58; by sequence model)
- Salmonella paratyphi A (strain ATCC 9150 / SARB42): chbG, Chitooligosaccharide deacetylase (Q5PHB3; by sequence model)
- Salmonella paratyphi B (strain ATCC BAA-1250 / SPB7): chbG, Chitooligosaccharide deacetylase (A9N261; by sequence model)
- Salmonella paratyphi C (strain RKS4594): chbG, Chitooligosaccharide deacetylase (C0Q659; by sequence model)
- Salmonella schwarzengrund (strain CVM19633): chbG, Chitooligosaccharide deacetylase (B4TUD7; by sequence model)
- Salmonella typhi: chbG, Chitooligosaccharide deacetylase (Q8Z6H0; by sequence model)
- Salmonella typhimurium (strain LT2 / SGSC1412 / ATCC 700720): chbG, Chitooligosaccharide deacetylase (Q8ZPU1; by sequence model)
- Serratia marcescens: chbG, Chitooligosaccharide deacetylase (Q8L3B9; by sequence model)
- Shigella flexneri: chbG, Chitooligosaccharide deacetylase (P59746; by sequence model)
- Shigella flexneri serotype 5b (strain 8401): chbG, Chitooligosaccharide deacetylase (Q0T4U2; by sequence model)
- Shigella sonnei (strain Ss046): chbG, Chitooligosaccharide deacetylase (Q3Z280; by sequence model)
- Yersinia enterocolitica serotype O:8 / biotype 1B (strain NCTC 13174 / 8081): chbG, Chitooligosaccharide deacetylase (A1JKF8; by sequence model)
- Yersinia pestis: chbG, Chitooligosaccharide deacetylase (Q8ZDA6; by sequence model)
- Yersinia pestis (strain Pestoides F): chbG, Chitooligosaccharide deacetylase (A4TL15; by sequence model)
- Yersinia pestis bv. Antiqua (strain Angola): chbG, Chitooligosaccharide deacetylase (A9R3W4; by sequence model)
- Yersinia pestis bv. Antiqua (strain Antiqua): chbG, Chitooligosaccharide deacetylase (Q1C596; by sequence model)
- Yersinia pestis bv. Antiqua (strain Nepal516): chbG, Chitooligosaccharide deacetylase (Q1CKI2; by sequence model)
- Yersinia pseudotuberculosis serotype I (strain IP32953): chbG, Chitooligosaccharide deacetylase (Q667R4; by sequence model)
- Yersinia pseudotuberculosis serotype IB (strain PB1/+): chbG, Chitooligosaccharide deacetylase (B2KA89; by sequence model)
- Yersinia pseudotuberculosis serotype O:1b (strain IP 31758): chbG, Chitooligosaccharide deacetylase (A7FFP8; by sequence model)
- Yersinia pseudotuberculosis serotype O:3 (strain YPIII): chbG, Chitooligosaccharide deacetylase (B1JR86; by sequence model)

Literature: PMID:22797760

These participants make up RHEA:35083: diacetylchitobiose-6'-phosphate + H2O = N'-monoacetylchitobiose-6'-phosphate + acetate
Cross-references: EcoCyc RXN0-7001; MetaCyc RXN0-7001
